A human signalling or metabolic network element (an asterisk marks a variant)

[Definition]
THBS1 -> CD36 -> MEK -> ERK => PTGS2

[Steps]
1. THBS1 activates CD36.
2. CD36 activates MEK (MAP2K1, MAP2K2).
3. MEK activates ERK (MAPK1, MAPK3).
4. ERK induces expression of PTGS2.

[Genes]
- THBS1; thrombospondin 1 (GeneID 7057)
- CD36; CD36 molecule (GeneID 948)
- MAP2K1; mitogen-activated protein kinase kinase 1 (GeneID 5604)
- MAP2K2; mitogen-activated protein kinase kinase 2 (GeneID 5605)
- MAPK1; mitogen-activated protein kinase 1 (GeneID 5594)
- MAPK3; mitogen-activated protein kinase 3 (GeneID 5595)
- PTGS2; prostaglandin-endoperoxide synthase 2 (GeneID 5743)

Name of this network: Induction of the PTGS2
KEGG network element N01772, Homo sapiens
Type: Reference

[Network maps]
- Efferocytosis (nt06535)

[Pathways]
- Efferocytosis (hsa04148)

[References]
- Ampomah PB et al. Macrophages use apoptotic cell-derived methionine and DNMT3A during efferocytosis to promote tissue resolution. Nat Metab 4:444-457 (2022) doi:10.1038/s42255-022-00551-7
- Xia Q et al. Induction of COX-2-PGE2 synthesis by activation of the MAPK/ERK pathway contributes to neuronal death triggered by TDP-43-depleted microglia. Cell Death Dis 6:e1702 (2015) doi:10.1038/cddis.2015.69
- Xiong W et al. Induction of TGF-beta1 synthesis by macrophages in response to apoptotic cells requires activation of the scavenger receptor CD36. PLoS One 8:e72772 (2013) doi:10.1371/journal.pone.0072772
- Ramirez MU et al. Thrombospondin-1 interactions regulate eicosanoid metabolism and signaling in cancer-related inflammation. Cancer Metastasis Rev 37:469-476 (2018) doi:10.1007/s10555-018-9737-x
